Possible Homo sapiens genes, matched automatically to the figure's text: USP14, ATF4, MAX, EIF2A, XBP1, ADA, ATF6
Possible Mus musculus genes, matched automatically to the figure's text: Usp14, Atf4, Max, Eif2a, Xbp1, Ada, Atf6

Caption: Proteasome inhibition by VLX1570 induces ROS generation and the activation of unfolded protein response under ER stress followed by apoptosis. VLX1570 induces apoptosis mainly through ROS stress signaling and the unfolded protein response pathway under ER stress. Regarding the PERK signaling pathway, VLX1570 increases the amount of phospho‐eIF2α and the expression of the downstream molecules, ATF4 and CHOP, induction of ER stress‐dependent apoptosis. As another pathway, excess accumulation of polyubiquitinated proteins on the mitochondria induces ROS generation, followed by phosphorylation of JNK and p38, leading to caspase‐3‐ and 9‐dependent apoptosis
Paper: VLX1570 induces apoptosis through the generation of ROS and induction of ER stress on leukemia cell lines. Nami Kurozumi, et al. Cancer Sci. 2021 Aug;112(8):3302-3313. PMC8353915, F6
Pathway figure: VLX1570 induces apoptosis through the generation of ROS and induction of ER stress on leukemia cell lines
